Cbr2 (MGI:MGI:107200)
GO-CAM causal activity model. Organism: Mus musculus.

Annotated activities:
- Cbr2 has carbonyl reductase (NADPH) activity [PMID 8805511]
- Cbr2 has identical protein binding; input Cbr2 [PMID 7705352]
- Cbr2 has identical protein binding [PMID 7705352]
- Cbr2 has protein binding; input Cbr2 [PMID 8805511]
Other statements:
- Cbr2 (located in mitochondrion (part of brain)) [PMID 14651853]
- Cbr2 (located in mitochondrion (part of liver)) [PMID 14651853]
- Cbr2 (located in mitochondrion (part of metanephros)) [PMID 14651853]
- Cbr2 (located in mitochondrion) [PMID 18614015]
- carbonyl reductase (NADPH) activity